Methylglyoxal Metabolism in Corynebacterium glutamicum ATCC 13032
Subsystem of iCW773R, a genome-scale metabolic model of Corynebacterium glutamicum ATCC 13032. It holds 2 reactions and 2 genes.
The model file names no subsystems; reactions are grouped by the subsystem or pathway that their identifiers have in BiGG, VMH, KEGG or MetaCyc, so a group may be only a fragment of its pathway.

1. hydroxyacylglutathione hydrolase, EC 3.1.2.6
   H2O + (R)-S-Lactoylglutathione → Reduced glutathione + H+ + D-Lactate  (cytosol)
   Genes: Cgl0052

2. lactoylglutathione lyase, EC 4.4.1.5
   Reduced glutathione + Methylglyoxal → (R)-S-Lactoylglutathione  (cytosol)
   Genes: CGL_RS04715